Ligand: (-)-N-porphynorapomorphine
Type: synthetic organic

Targets:
- D2 receptor [DRD2] (agonist, full agonist; pKi 7.5-8.9; human; PMID 8301582, 7756621)
- D3 receptor [DRD3] (agonist, full agonist; pKi 8.4-8.7; human; PMID 8301582, 7756621)